Curated chemical-gene interactions, Comparative Toxicogenomics Database
Organism: Homo sapiens

The compound analog results in increased expression of mRNA:
- SLC2A2, SLC5A1 (PMID 33493636)

Interactions in context:
- the compound inhibits the reaction [Particulate Matter results in increased cleavage of ATF6 protein] (PMID 38848825)
- the compound inhibits the reaction [Particulate Matter results in increased expression of BAX protein] (PMID 38848825)
- the compound inhibits the reaction [tert-Butylhydroperoxide affects the localization of BAX protein] (PMID 18552516)
- the compound inhibits the reaction [Particulate Matter results in increased expression of BCL2L11 protein] (PMID 38848825)
- [Quercetin co-treated with the compound] results in decreased expression of BIRC5 mRNA (PMID 24173369)
- [Quercetin co-treated with the compound] results in decreased expression of BIRC5 protein (PMID 24173369)
- [Quercetin co-treated with the compound] results in increased cleavage of CASP3 protein (PMID 24173369, 25354548)
- the compound inhibits the reaction [Particulate Matter results in decreased expression of CCND1 protein] (PMID 38848825)
- the compound inhibits the reaction [Particulate Matter results in decreased expression of CCNE1 protein] (PMID 38848825)
- the compound inhibits the reaction [Particulate Matter results in decreased expression of CDK2 protein] (PMID 38848825)
- the compound inhibits the reaction [Particulate Matter results in decreased expression of CDK4 protein] (PMID 38848825)
- the compound inhibits the reaction [Particulate Matter results in increased expression of CDKN1A protein] (PMID 38848825)
- the compound inhibits the reaction [Particulate Matter results in increased expression of CDKN2A protein] (PMID 38848825)
- the compound inhibits the reaction [tert-Butylhydroperoxide affects the localization of CYCS protein] (PMID 18552516)
- the compound inhibits the reaction [Particulate Matter results in increased expression of DDIT3 protein] (PMID 38848825)
- the compound inhibits the reaction [Particulate Matter results in increased phosphorylation of EIF2AK3 protein] (PMID 38848825)
- the compound inhibits the reaction [Particulate Matter results in increased phosphorylation of EIF2S1 protein] (PMID 38848825)
- the compound inhibits the reaction [Particulate Matter results in increased phosphorylation of ERN1 protein] (PMID 38848825)
- the compound inhibits the reaction [Estradiol results in increased activity of ESR1 protein] (PMID 22613215)
- the compound inhibits the reaction [Particulate Matter results in increased expression of HSPA5 protein] (PMID 38848825)
- the compound inhibits the reaction [Particulate Matter results in increased expression of KIP1 protein] (PMID 38848825)
- the compound inhibits the reaction [Particulate Matter results in decreased expression of MCL1 protein] (PMID 38848825)
- MIR21 mRNA inhibits the reaction [[Quercetin co-treated with the compound] results in increased expression of PDCD4 mRNA] (PMID 25354548)
- MIR21 mRNA inhibits the reaction [[Quercetin co-treated with the compound] results in increased expression of PDCD4 protein] (PMID 25354548)
- MIR21 mRNA results in decreased susceptibility to [Quercetin co-treated with the compound] (PMID 25354548)
- [Quercetin co-treated with the compound] results in decreased expression of MIR21 mRNA (PMID 25354548)
- MIR27A mRNA inhibits the reaction [[Quercetin co-treated with the compound] results in increased expression of ZBTB10 mRNA] (PMID 24173369)
- [Quercetin co-treated with the compound] inhibits the reaction [MIR27A mRNA results in decreased expression of ZBTB10 mRNA] (PMID 24173369)
- [Quercetin co-treated with the compound] inhibits the reaction [MIR27A mRNA results in increased expression of SP1 mRNA] (PMID 24173369)
- [Quercetin co-treated with the compound] results in decreased expression of MIR27A mRNA (PMID 24173369)
- the compound inhibits the reaction [Particulate Matter results in increased expression of MMP1 protein] (PMID 38848825)
- the compound inhibits the reaction [Particulate Matter results in increased expression of MMP9 protein] (PMID 38848825)
- [Quercetin co-treated with the compound] results in increased cleavage of PARP1 protein (PMID 24173369, 25354548)
- [Quercetin co-treated with the compound] results in increased expression of PDCD4 mRNA (PMID 25354548)
- [Quercetin co-treated with the compound] results in increased expression of PDCD4 protein (PMID 25354548)
- the compound inhibits the reaction [tert-Butylhydroperoxide results in decreased expression of SIRT1 protein] (PMID 18552516)
- [Quercetin co-treated with the compound] results in decreased expression of SP1 mRNA (PMID 24173369)
- [Quercetin co-treated with the compound] results in decreased expression of SP1 protein (PMID 24173369)
- [Quercetin co-treated with the compound] results in decreased expression of SP3 mRNA (PMID 24173369)
- [Quercetin co-treated with the compound] results in decreased expression of SP3 protein (PMID 24173369)
- [Quercetin co-treated with the compound] results in decreased expression of SP4 mRNA (PMID 24173369)
- [Quercetin co-treated with the compound] results in decreased expression of SP4 protein (PMID 24173369)
- [Quercetin co-treated with the compound] results in increased expression of ZBTB10 mRNA (PMID 24173369)

Effects on cell and tissue processes:
- [Quercetin co-treated with the compound] results in increased cell death, in Kidney, Cell Line, Tumor (PMID 24173369)
- [Quercetin co-treated with the compound] results in decreased cell population proliferation, in Kidney, Cell Line, Tumor (PMID 24173369)
- [Quercetin co-treated with the compound] results in decreased cell population proliferation, in Blood, Cell Line, Tumor (PMID 24173369)
- the compound inhibits the reaction [Particulate Matter results in decreased cellular calcium ion homeostasis], in HaCaT Cells (PMID 38848825)
- the compound analog results in increased glucose import, in Caco-2 Cells (PMID 33493636)
- the compound inhibits the reaction [Particulate Matter results in increased negative regulation of ATP biosynthetic process], in HaCaT Cells (PMID 38848825)
- the compound inhibits the reaction [Particulate Matter results in increased negative regulation of cell cycle], in HaCaT Cells (PMID 38848825)
- ursodoxicoltaurine promotes the reaction [the compound inhibits the reaction [Particulate Matter results in increased negative regulation of cell population proliferation]], in HaCaT Cells (PMID 38848825)
- the compound inhibits the reaction [Particulate Matter results in increased negative regulation of epithelial cell proliferation], in HaCaT Cells (PMID 38848825)
- [Quercetin co-treated with the compound] results in increased negative regulation of mitotic cell cycle, in Kidney, Cell Line, Tumor (PMID 24173369)
- [Quercetin co-treated with the compound] results in increased positive regulation of apoptotic process, in Prostate, Cell Line, Tumor (PMID 25354548)
- the compound inhibits the reaction [Hydrogen Peroxide results in increased positive regulation of cell death], in HaCaT Cells (PMID 38848825)
- the compound inhibits the reaction [Particulate Matter results in increased positive regulation of cell death], in HaCaT Cells (PMID 38848825)
- ursodoxicoltaurine promotes the reaction [the compound inhibits the reaction [Particulate Matter results in increased positive regulation of cell death]], in HaCaT Cells (PMID 38848825)
- MIR21 mRNA inhibits the reaction [[Quercetin co-treated with the compound] results in decreased positive regulation of cell migration], in Prostate, Cell Line, Tumor (PMID 25354548)
- MIR21 mRNA inhibits the reaction [[Quercetin co-treated with the compound] results in decreased positive regulation of cell population proliferation], in Prostate, Cell Line, Tumor (PMID 25354548)
- [Quercetin co-treated with the compound] results in decreased positive regulation of cell population proliferation, in Prostate, Cell Line, Tumor (PMID 25354548)
- [Quercetin co-treated with the compound] results in decreased positive regulation of G1/S transition of mitotic cell cycle, in Prostate, Cell Line, Tumor (PMID 25354548)
- the compound inhibits the reaction [Particulate Matter results in increased positive regulation of reactive oxygen species biosynthetic process], in HaCaT Cells, Mitochondria (PMID 38848825)
- [Quercetin co-treated with the compound] inhibits the reaction [Hydrogen Peroxide results in increased positive regulation of reactive oxygen species biosynthetic process], in Prostate, Cell Line, Tumor (PMID 25354548)
- [Quercetin co-treated with the compound] results in increased positive regulation of removal of superoxide radicals, in Prostate, Cell Line, Tumor (PMID 25354548)
- [Quercetin co-treated with the compound] results in decreased positive regulation of trophoblast cell migration, in Prostate, Cell Line, Tumor (PMID 25354548)
- [Quercetin co-treated with the compound] inhibits the reaction [Hydrogen Peroxide results in increased reactive oxygen species biosynthetic process], in Kidney, Cell Line, Tumor (PMID 24173369)
- the compound inhibits the reaction [[osteum affects triglyceride metabolic process] which results in increased abundance of Triglycerides], in Hep G2 Cells (PMID 33596472)

Compound: hyperoside (MeSH C021304)
